Compound: 11-Hydroxyvittatine
KEGG compound C12194

Properties
Formula: C16H17NO4
Exact mass: 287.1158
Mol weight: 287.31

Cross-references
CAS: 23610-70-0
PubChem: 14340
ChEBI: 31052
KNApSAcK: C00024350 C00027615
NIKKAJI: J806.648E
